F8A2: innate immunity interactions
Curated in InnateDB. Organism: Homo sapiens.

- F8A2 physically interacts with SNTA1 (physical interaction). peptide array, PMID 15123239